Organism: Homo sapiens
Source: PhosphoSitePlus regulatory sites

Modified sites with a known effect (13):
- K45 acetylation: VAIKMIDkKAMYKAG | domain Pkinase | function: enzymatic activity, inhibited; protein conformation; phosphorylation | process: cell cycle regulation | note: inhibits phosphorylation of its kinase domain, prevents centrosome amplification | PMID 27796307
- K46 acetylation: AIKMIDKkAMYKAGM | domain Pkinase | function: enzymatic activity, inhibited; protein conformation; phosphorylation | process: cell cycle regulation | note: inhibits phosphorylation of its kinase domain, prevents centrosome amplification | PMID 27796307
- T170 phosphorylation: MPHEKHYtLCGTPNY | domain Pkinase | function: molecular association, regulation; enzymatic activity, induced | protein binding: STIL (induced) | PMID 26101219
- S291 phosphorylation: DSGHATIsTAITASS | function: intracellular localization | process: cell cycle regulation | PMID 37773039
- T292 phosphorylation: SGHATIStAITASSS | function: intracellular localization | process: cell cycle regulation | PMID 37773039
- T295 phosphorylation: ATISTAItASSSTSI | function: intracellular localization | process: cell cycle regulation | PMID 37773039
- S297 phosphorylation: ISTAITAsSSTSISG | function: intracellular localization | process: cell cycle regulation | PMID 37773039
- S298 phosphorylation: STAITASsSTSISGS | function: intracellular localization | process: cell cycle regulation | PMID 37773039
- S299 phosphorylation: TAITASSsTSISGSL | function: intracellular localization | process: cell cycle regulation | PMID 37773039
- T300 phosphorylation: AITASSStSISGSLF | function: intracellular localization | process: cell cycle regulation | PMID 37773039
- S301 phosphorylation: ITASSSTsISGSLFD | function: intracellular localization | process: cell cycle regulation | PMID 37773039
- S303 phosphorylation: ASSSTSIsGSLFDKR | function: intracellular localization | process: cell cycle regulation | PMID 37773039
- S305 phosphorylation: SSTSISGsLFDKRRL | function: intracellular localization | process: cell cycle regulation | PMID 20032307; 37773039

Protein: PLK4 (polo like kinase 4)
Protein type: EC 2.7.11.21; KINASE; Kinase, protein; Nucleolus; Protein kinase, Other; Protein kinase, Ser/Thr (non-receptor)
UniProt: O00444
